Hoxa11: innate immunity interactions
Curated in InnateDB. Organism: Mus musculus.

Hoxa11 physically interacts with Meis1 (physical interaction). two hybrid, PMID 16087734; two hybrid, PMID 15617687; unspecified method, PMID 12520008